Text mining of the figure suggests these Homo sapiens genes: LCN2, APOE, IL12A, IL20, INHBA, MMP9, SERPINE1, IL27, CHI3L1, IL1B, ANGPTL2, IL12B, IL18, IL10, CCL2, PLAU, CSF3, HP, IFNA4, PF4, IGFBP4, LTF, MMP15, MMP16, MMP17, MMP19, MMP24, MMP28, MMP21, MMP1, MMP2, MMP3, MMP7, MMP8, MMP10, MMP11, MMP12, MMP13, MMP14, MMP23B, MMP20, MMP27, MMP25, CCL7, PRTN3, IL15, IFNB1, VCAN, EDN1, EDN2, EDN3, CP, CFB, CSF2, HGF, ELANE, SLFN12L, SOS1, THBS1, JAG1, PROCR, IFITM2, SLC28A2, CD9, TLR1, SELE, GJA1, ITGB5, HLA-DOA, CD40, GPR84, TREML2, MYD88, ITGA4, IL18RAP, MARCKS, PLSCR1, SELL, MET, CD28, ALCAM, SERPINB6, GPR183, KDR, VCAM1, CCR3, PITX2, CSF2RB, OLR1, SDC1, DHX58, CTSC, TRIP10, KMO, CMPK2, OAS3, CHIT1, NLRC5, PSMB9, OASL, SERPINB9, KYNU, RSAD2, NOS2, GBP2, FLT1, GAB1, AK4, HDC, DIO2, PSMB8, IKBKE, FLT3, GADD45B, USP18, GBP4, CH25H, GBP6, TAP1, TAP2, ABCB9, SERPINB1, TRAT1, RNASE2, IFIT2, ETV5, DUSP4, DUSP5, DUSP1, DUSP2, DUSP3, DUSP6, MAF, TRIM21, BATF, MYC, ADAR, IRF4, ARL4C, ISG20, PIM2, STAT1, NOCT, IRF1, SLFN13, PML, JUN, IRF7, DUSP8, RXRA, ZFP36L2, DAXX, STAT4, IRF9, DUSP16, CCND2, GADD45A, REL, CEBPA, MCM10, STAT2, MX1, MX2, HIVEP2

Caption: BMDMs from WT and Rel−/− mice were treated with vehicle or LPS (100 ng/mL) for 1 hour and gene microarray analysis was performed for ~30,000 murine genes. Ingenuity Pathway Analysis was performed to identify c-Rel-regulated genes that were downstream of LPS response. Blue genes were decreased, and red genes were increased in Rel−/− cells as compared to WT cells, after LPS treatment.
Paper: c-Rel Is a Myeloid Checkpoint for Cancer Immunotherapy. Ting Li, et al. Nat Cancer. ;1(5):507-517. PMC7808269, F5
Pathway figure: c-Rel Is a Myeloid Checkpoint for Cancer Immunotherapy
